Pathway figure: Targeting HER2 in Gastroesophageal Adenocarcinoma: Molecular Features and Updates in Clinical Practice
Paper: Targeting HER2 in Gastroesophageal Adenocarcinoma: Molecular Features and Updates in Clinical Practice. Maria Bonomi, et al. Int J Mol Sci. 2024 Apr;25(7):3876. PMC11011631, F1

Caption: The figure represents the HER2 signalling pathway and the extra- and intra-cellular binding site of anti-HER2 drugs. HER2 receptor is composed of four extracellular domains identified as I, III, III, and IV.
